Ortholog: RAD54-like protein 2
KEGG ortholog K10876
Symbol: RAD54L2
EC: 5.6.2.-

## Functional classification
KEGG Orthology (KO) > Brite Hierarchies > Protein families: genetic information processing > DNA repair and recombination proteins
DNA repair and recombination proteins > Eukaryotic type > DSBR (double strand breaks repair) > HR (homologous recombination) > Rad54 family proteins

## Genes in model organisms
Homo sapiens (human): RAD54L2
Mus musculus (house mouse): Rad54l2
Drosophila melanogaster (fruit fly): CG4049
Caenorhabditis elegans (nematode): rad-54.L2
Rattus norvegicus (rat): Rad54l2
Danio rerio (zebrafish): rad54l2

## Cross-references
GO: 0003678

## References
Domanskyi A et al. Biochemical characterization of androgen receptor-interacting protein 4. Biochem J 393:789-95 (2006) doi:10.1042/BJ20050823
Rouleau N et al. Novel ATPase of SNF2-like protein family interacts with androgen receptor and modulates androgen-dependent transcription. Mol Biol Cell 13:2106-19 (2002) doi:10.1091/mbc.01-10-0484.
